Organism: Homo sapiens
Source: UniProt tissue, tissue

Members (11):
ADGRG5, BUD23, CLEC12A, CLEC16A, HHLA2, IL22RA1, IL32, MAPKBP1, PIN1, RNF182, SLAMF9

Category: Immune cells